Kaempferol 3-sophorotrioside (cpd09266) in ModelSEED biochemistry

formula C33H38O21, charge -2, mass 772.0; SMILES O=c1c(O[C@@H]2O[C@H](CO)[C@@H](O)[C@H](O)[C@H]2O[C@@H]2O[C@H](CO)[C@@H](O)[C@H](O)[C@H]2O[C@@H]2O[C@H](CO)[C@@H](O)[C@H](O)[C@H]2O)c(-c2ccc(O)cc2)oc2cc([O-])cc([O-])c12; InChIKey MGAFCXOXRHSKIA-MEBVLIOMSA-L

Synonyms: Kaempferol 3-O-beta-D-glucosyl-(1->2)-beta-D-glucosyl-(1->2)-beta-D-glucoside

KEGG C12635

Formed in:
- UDP-glucose + Sophoraflavonoloside <=> UDP + H+ + Kaempferol 3-sophorotrioside (rxn04620, EC 2.4.1.240)
Consumed in:
- 4-Coumaroyl-CoA + Kaempferol 3-sophorotrioside <=> CoA + Kaempferol 3-O-[6-(4-coumaroyl)-beta-D-glucosyl-(1->2)-beta-D-glucosyl-(1->2)- beta-D-glucoside] (rxn04621, EC 2.3.1.173)